Reaction: 2 oxidized [2Fe-2S]-[ferredoxin] + 1alpha-hydroxyandrost-4-ene-3,17-dione + H2O = 2 reduced [2Fe-2S]-[ferredoxin] + androst-4-ene-3,17-dione + O2
Not balanced or not checked.
Compounds:
- oxidized [2Fe-2S]-[ferredoxin] (MNXM1089881; rheaG:10000)
- 1alpha-hydroxyandrost-4-ene-3,17-dione (MNXM162890; chebi:133778), C19H26O3, charge 0, SMILES C[C@@]12C(=CC(=O)C[C@@H]1O)CC[C@@H]1[C@@H]2CC[C@]2(C)C(=O)CC[C@@H]12
- H2O (WATER; mnx:WATER), H2O, charge 0, SMILES [H]O[H]
- reduced [2Fe-2S]-[ferredoxin] (MNXM1089882; rheaG:10001)
- androst-4-ene-3,17-dione (MNXM730402; chebi:16422), C19H26O2, charge 0, SMILES C[C@]12CCC(=O)C=C1CC[C@@H]1[C@@H]2CC[C@]2(C)C(=O)CC[C@@H]12
- O2 (MNXM735438; chebi:15379), O2, charge 0, SMILES O=O

The same reaction in each source database:
- Rhea: androst-4-ene-3,17-dione + 2 reduced [2Fe-2S]-[ferredoxin] + O2 + 2 H(+) = 1alpha-hydroxyandrost-4-ene-3,17-dione + 2 oxidized [2Fe-2S]-[ferredoxin] + H2O

Names: C-19 steroid 1alpha-hydroxylase
EC numbers: 1.14.15.19 (C-19 steroid 1alpha-hydroxylase)
Source identifiers: Rhea 50812
MetaNetX MNXR169560
